CXCL3 (chemokine (C-X-C motif) ligand 3)
Signalling relations curated in SPIKE. Organism: Homo sapiens.

- Upstream: FOXL2 activates (+) CXCL3 by transcription regulation [Batista 2007, PMID 17360647]
- Interacts with: CXCR1 (IP) [PMID 16189514]; CXCR2 (IP) [PMID 16189514]